HTCS_Rgu-2 regulon
Bacteroides thetaiotaomicron VPI-5482, RegPrecise 3

Biological process: Rhamnogalacturonides utilization
Regulator family: [Other]
Regulator locus tag: BT4182, BT4178
Regulog: HTCS_Rgu-2 - Bacteroidaceae
Regulator type: Transcription factor
Regulation mode: activator
Size: 30 genes in 8 operons
Method: comparative genomics reconstruction; positions are relative to the first gene's start codon

Regulated operons:
Operon BT4163-susC_Rgu-3-susC_Rgu-3-BT4166-BT4167-susC_Rgu-4-susD_Rgu-4-pelL1-BT4171
  Site: GGCGGTATTTTCCA-(6)-TGTACGATTCTTCA at -263 (score 7.2)
  BT4163: Conserved hypothetical protein
  susC_Rgu-3 (BT4164): TonB-dependent outer membrane transporter of rhamnogalacturonan oligosaccharides
  susC_Rgu-3 (BT4165): Outer membrane polysaccharide binding protein for rhamnogalacturonan oligosaccharides
  BT4166: Conserved hypothetical protein
  BT4167: Conserved hypothetical protein
  susC_Rgu-4 (BT4168): TonB-dependent outer membrane transporter of rhamnogalacturonan oligosaccharides
  susD_Rgu-4 (BT4169): Outer membrane polysaccharide binding protein for rhamnogalacturonan oligosaccharides
  pelL1 (BT4170): Pectate lyase L (EC 4.2.2.2)
  BT4171: Hypothetical protein
Operon BT4175-rhiN3-rhaU-HTCS_Rgu-2
  Site: TGGAATATTGTCCA-(6)-TTTAAATTTGTCCA at -183 (score 6.5)
  BT4175: Predicted beta-galactosidase, PL11 family
  rhiN3 (BT4176): Rhamnogalacturonyl hydrolase (EC 3.2.1.172)
  rhaU (BT4177): L-rhamnose mutarotase
  HTCS_Rgu-2 (BT4178): Rhamnogalacturonan utilization hybrid two-component system, HTH AraC family
Operon BT4172
  Site: TGAACAAATATCCA-(6)-TGAATGATATTCTA at -123 (score 9.6)
  BT4172: Conserved hypothetical protein
Operon bguA-rghT-pehX3-pehX3-BT4147-pehX2-ramA
  Site: GATACAATATTCTA-(6)-TGTACATCTTTCTA at -111 (score 8.5)
  bguA (BT4151): Beta-glucuronidase (EC 3.2.1.31)
  rghT (BT4150): Rhamnogalacturonan acetylesterase (EC 3.1.1.86)
  pehX3 (BT4149): Polygalacturonase (EC 3.2.1.15)
  pehX3 (BT4148): Polygalacturonase (EC 3.2.1.15)
  BT4147: Conserved hypothetical protein
  pehX2 (BT4146): Predicted endopolygalacturonase
  ramA (BT4145): Predicted alpha-L-rhamnosidase
Operon rhiN2-rhaH
  Site: TGGACAAATTTAAA-(6)-TGGACAATATTCCA at -117 (score 9.2)
  rhiN2 (BT4174): Rhamnogalacturonyl hydrolase (EC 3.2.1.172)
  rhaH (BT4173): Rhamnogalacturonyl hydrolase
Operon HTCS_Rgu-2-BT4181
  Site: TAAACAAATATTCT-(6)-GGAAGTTTTTTCCA at -253 (score 8)
  HTCS_Rgu-2 (BT4182): Rhamnogalacturonan utilization hybrid two-component system, HTH AraC family
  BT4181: Beta-galactosidase, GH2 family
Operon abnC-pehX4-BT4154-pehX5
  Site: TGTACGAAACTACA-(6)-TGATAATATCTCCA at -128 (score 8.2)
  abnC (BT4152): Arabinan endo-1,5-alpha-L-arabinosidase (EC 3.2.1.99)
  pehX4 (BT4153): Polygalacturonase (EC 3.2.1.15 )
  BT4154: Putative deacytylase
  pehX5 (BT4155): Polygalacturonase (EC 3.2.1.15)
Operon BT2680
  Site: GATTCATTTTTAAA-(6)-TGAACAAATCTCTA at -111 (score 7.5)
  BT2680: Beta-galactosidase (EC 3.2.1.23)
